Punicic acid (cpd05276) in ModelSEED biochemistry

formula C18H29O2, charge -1, mass 277.0; SMILES CCCC/C=C\C=C\C=C/CCCCCCCC(=O)[O-]; InChIKey CUXYLFPMQMFGPL-BGDVVUGTSA-M

Synonyms: (9Z,11E,13Z)-octadeca-9,11,13-trienoate; (9Z,11E,13Z)-octadeca-9,11,13-trienoic acid; (Z,E,Z)-octadeca-9,11,13-trienoic acid; 9-cis,11-trans,13-cis-octadecatrienoic acid; 9c,11t,13c-18:3; 9c,11t,13c-linolenic acid; 9cis,11trans,13cis-octadecatrienoic acid; C18:3 n-5 cis, 7 trans, 9 cis

KEGG C08364; MetaCyc CPD-8229

Formed in:
- Linoleate <=> 2 H+ + Punicic acid (rxn24907)
- H2O + NADP + 9-octadecenal <=> NADPH + 6 H+ + Punicic acid (rxn36460, EC 1.2.1.5)
- H2O + NAD + 9-octadecenal <=> NADH + 6 H+ + Punicic acid (rxn36461, EC 1.2.1.5)